fluvalinate
Rattus norvegicus, Comparative Toxicogenomics Database, MeSH C034227

Effects on cell and tissue processes:
- fluvalinate analog inhibits the reaction [Triiodothyronine results in increased cell population proliferation], in Pituitary Gland, Cell Line, Tumor (PMID 25684042)
- fluvalinate analog results in increased cell population proliferation, in Pituitary Gland, Cell Line, Tumor (PMID 25684042)
